# SAFB protein (gene SAFB, UniProt A7E314, BMDBP01728)

Organism: Bos taurus
Type: enzyme
General function: Involved in nucleic acid binding

## Associated metabolites
trans-Aconitic acid